Possible Homo sapiens genes, matched automatically to the figure's text: TIMELESS, CTNNB1, CCND1, LEF1

Caption: Scheme showing the proposed mechanisms involved in the effect of Timeless in CRC. H3K27 acetylation-induced Timeless bound to and stabilized Myosin-9, thereby activating the β-catenin signal pathway, which promoted colorectal cancer tumorigenesis
Paper: Activation of the clock gene TIMELESS by H3k27 acetylation promotes colorectal cancer tumorigenesis by binding to Myosin-9. Meng Cao, et al. J Exp Clin Cancer Res. 2021;40:162. PMC8108341, F9
Pathway figure: Activation of the clock gene TIMELESS by H3k27 acetylation promotes colorectal cancer tumorigenesis by binding to Myosin-9
